PHC3: innate immunity interactions
Curated in InnateDB. Organism: Homo sapiens.

- BMI1 interacts with PHC3 (physical association). affinity chromatography technology, PMID 19636380; affinity chromatography technology, PMID 22325352; coimmunoprecipitation, epithelial cell, prostate gland, PMID 24457600; affinity chromatography technology, PMID 24457600
- EED interacts with PHC3 (physical association). anti bait coimmunoprecipitation, epithelial cell, prostate gland, PMID 24457600; affinity chromatography technology, PMID 24457600
- RNF2 interacts with PHC3 (physical association). affinity chromatography technology, PMID 22325352; anti bait coimmunoprecipitation, epithelial cell, prostate gland, PMID 24457600; affinity chromatography technology, PMID 24457600